NAD phosphorylation and transhydrogenation

Organisms with evidence: Homo sapiens, Escherichia coli str. K-12 substr. MG1655, Saccharomyces cerevisiae, Arabidopsis thaliana, Escherichia coli K-12
Source: MetaCyc

Steps:
1. NAD+ + ATP => H+ + NADP+ + ADP (EC 2.7.1.M29, 2.7.1.23; NAD-KIN-RXN)
   enzyme: NAD kinase [Homo sapiens], encoded by NADK (O95544); located in cytosol
   enzyme: NAD kinase [Escherichia coli], encoded by nadK (b2615); cofactors: Mg2+; inhibited by NADPH (allosteric), NADH (allosteric); located in cytosol
   enzyme: NAD kinase, gene not recorded (protein NADK1 subunit)
   enzyme: NAD(+) kinase [Saccharomyces cerevisiae], encoded by YEF1 (YEL041W); activated by Ca2+, Co2+, Mn2+, Mg2+; inhibited by mercuric chloride, Zn2+, Li+, Fe2+, Cu2+, Na+
   enzyme: NAD(+) kinase [Saccharomyces cerevisiae], encoded by UTR1 (YJR049C); activated by Mn2+, Zn2+, Mg2+; inhibited by mercuric chloride, NADPH, p-chloromercuribenzoate
   enzyme: NAD(+) kinase [Saccharomyces cerevisiae], encoded by POS5 (YPL188W)
   enzyme: NAD kinase, gene not recorded; inhibited by trifluoperazine, EDTA
   enzyme: NAD kinase [Arabidopsis thaliana], encoded by NADK1, NADK2
2. NADP+ + NADH + H+ [out] <=> NADPH + NAD+ + H+ (EC 7.1.1.1; TRANS-RXN0-277)
   enzyme: pyridine nucleotide transhydrogenase [Escherichia coli], encoded by pntB (b1602) + pntA (b1603); inhibited by N,N'-dicyclohexylcarbodiimide, 4-chloro-7-nitrobenzofurazan (irreversible)

Genes (9): NADK, nadK, YEF1, UTR1, POS5, NADK1, NADK2, pntB, pntA

Identifier: NADPHOS-DEPHOS-PWY-1
Pathway class: NAD Metabolism
Expected taxonomic range: Bacteria; Archaea; Eukaryota
